Organism: Stenotrophomonas maltophilia (strain K279a)

Sub-pathway: 5-amino-1-(5-phospho-D-ribosyl)imidazole-4-carboxamide from 5-amino-1-(5-phospho-D-ribosyl)imidazole-4-carboxylate
Step 1 of 2: Phosphoribosylaminoimidazole-succinocarboxamide synthase, gene purC (Smlt4318), UniProt B2FKM0, EC 6.3.2.6
  5-amino-1-(5-phospho-D-ribosyl)imidazole-4-carboxylate + L-aspartate + ATP = (2S)-2-[5-amino-1-(5-phospho-beta-D-ribosyl)imidazole-4-carboxamido]succinate + ADP + phosphate + 2 H(+) [RHEA:22628]
  Evidence for the pathway: by sequence model

Sub-pathway: 5-formamido-1-(5-phospho-D-ribosyl)imidazole-4-carboxamide from 5-amino-1-(5-phospho-D-ribosyl)imidazole-4-carboxamide (10-formyl THF route)
Step 1 of 1: Bifunctional purine biosynthesis protein PurH, gene purH (Smlt4253), UniProt B2FJP9, EC 2.1.2.3, 3.5.4.10
  (6R)-10-formyltetrahydrofolate + 5-amino-1-(5-phospho-beta-D-ribosyl)imidazole-4-carboxamide = 5-formamido-1-(5-phospho-D-ribosyl)imidazole-4-carboxamide + (6S)-5,6,7,8-tetrahydrofolate [RHEA:22192]
  IMP + H2O = 5-formamido-1-(5-phospho-D-ribosyl)imidazole-4-carboxamide [RHEA:18445]
  Evidence for the pathway: by sequence model

Sub-pathway: IMP from 5-formamido-1-(5-phospho-D-ribosyl)imidazole-4-carboxamide
Step 1 of 1: Bifunctional purine biosynthesis protein PurH, gene purH (Smlt4253), UniProt B2FJP9, EC 2.1.2.3, 3.5.4.10
  (6R)-10-formyltetrahydrofolate + 5-amino-1-(5-phospho-beta-D-ribosyl)imidazole-4-carboxamide = 5-formamido-1-(5-phospho-D-ribosyl)imidazole-4-carboxamide + (6S)-5,6,7,8-tetrahydrofolate [RHEA:22192]
  IMP + H2O = 5-formamido-1-(5-phospho-D-ribosyl)imidazole-4-carboxamide [RHEA:18445]
  Evidence for the pathway: by sequence model

Sub-pathway: N(2)-formyl-N(1)-(5-phospho-D-ribosyl)glycinamide from N(1)-(5-phospho-D-ribosyl)glycinamide (formate route)
Step 1 of 1: Formate-dependent phosphoribosylglycinamide formyltransferase, gene purT (Smlt1264), UniProt B2FTB9, EC 6.3.1.21
  N(1)-(5-phospho-beta-D-ribosyl)glycinamide + formate + ATP => N(2)-formyl-N(1)-(5-phospho-beta-D-ribosyl)glycinamide + ADP + phosphate + H(+) [RHEA:24829]
  Function: Involved in the de novo purine biosynthesis. Catalyzes the transfer of formate to 5-phospho-ribosyl-glycinamide (GAR), producing 5-phospho-ribosyl-N-formylglycinamide (FGAR). Formate is provided by PurU via hydrolysis of 10-formyl-tetrahydrofolate.
  Evidence for the pathway: by sequence model

Sub-pathway: 5-amino-1-(5-phospho-D-ribosyl)imidazole from N(2)-formyl-N(1)-(5-phospho-D-ribosyl)glycinamide
Step 2 of 2: Phosphoribosylformylglycinamidine cyclo-ligase, gene purM (Smlt1126), UniProt B2FRX8, EC 6.3.3.1
  2-formamido-N(1)-(5-O-phospho-beta-D-ribosyl)acetamidine + ATP = 5-amino-1-(5-phospho-beta-D-ribosyl)imidazole + ADP + phosphate + H(+) [RHEA:23032]
  Location: Cytoplasm
  Evidence for the pathway: by sequence model

Pathway: IMP biosynthesis via de novo pathway (purine metabolism) in Stenotrophomonas maltophilia (strain K279a).
